Organism: Homo sapiens
Source: DisGeNet, disease

Members (2):
SF3B1, TET2

Category: Refractory anemia with ringed sideroblasts